2,4-diaminotoluene
Homo sapiens, Comparative Toxicogenomics Database, MeSH C010914

2,4-diaminotoluene results in increased phosphorylation of protein:
- H2AX (PMID 34510228)

2,4-diaminotoluene results in increased expression of mRNA:
- RRM2B (PMID 21704725)

Interactions in context:
- [2,4-diaminotoluene co-treated with lipopolysaccharide, E. coli O26-B6] results in decreased expression of CXCL8 mRNA (PMID 29594315)
- [2,4-diaminotoluene co-treated with Ionomycin co-treated with Tetradecanoylphorbol Acetate] results in increased expression of IFNG mRNA (PMID 29594315)

Effects on cell and tissue processes:
- 2,4-diaminotoluene results in increased negative regulation of cell population proliferation, in HEK293 Cells (PMID 29555536)
